Kinetic measurements of one enzymatic reaction
Rhodosporidium toruloides: D-amino-acid oxidase (EC 1.4.3.3), DAO1 (P80324). Source: Engineering the substrate specificity of D-amino-acid oxidase (PMID 12021281).
  forward direction; recombinant; pH 8.5, 25 °C; kcat/Km(D-Asparagine) 1500 M^-1 s^-1, concentration(O2) 0.000253 M, kcat 21.67 s^-1, Km(D-Asparagine) 0.0144 M
  forward direction

Reaction: H2O + O2 + D-Asparagine <-> NH3 + H2O2 + 2-Oxosuccinamate (SABIO-RK)
MetaNetX Reaction: MNXR133825